MNXR117912: theophylline N1-demethylase

Reaction: 1-methyl-7H-xanthine + formaldehyde + NAD(P) + H2O = NAD(P)H + theophylline + O2
Not balanced or not checked.
EC numbers: 1.14.13.179 (methylxanthine N(3)-demethylase)

The same reaction in each source database:
- MetaCyc RXN-13110 (theophylline N1-demethylase): theophylline + NAD(P)H + dioxygen + H+ => 1-methylxanthine + NAD(P)+ + formaldehyde + H2O
- ModelSEED rxn22958 (RXN-12512.c): O2 + H+ + Theophylline + NADH-P-OR-NOP = H2O + Formaldehyde + 1-Methylxanthine + NAD-P-OR-NOP
